Organism: Escherichia coli (strain ATCC 8739 / DSM 1576 / NBRC 3972 / NCIMB 8545 / WDCM 00012 / Crooks)

Sub-pathway: (R)-lactate from methylglyoxal
Step 2 of 2: Hydroxyacylglutathione hydrolase, gene gloB (EcolC_3453), UniProt B1IPU6, EC 3.1.2.6
  an S-(2-hydroxyacyl)glutathione + H2O = a 2-hydroxy carboxylate + glutathione + H(+) [RHEA:21864]
  Cofactors: Zn(2+)
  Evidence for the pathway: by sequence model

Pathway: methylglyoxal degradation (secondary metabolite metabolism) in Escherichia coli (strain ATCC 8739 / DSM 1576 / NBRC 3972 / NCIMB 8545 / WDCM 00012 / Crooks).
